# AdaA regulon

Organism: Bacillus amyloliquefaciens FZB42
Source: RegPrecise 3
Regulator type: Transcription factor
Regulation mode: activator
Size: 3 genes in 1 operons
Method: comparative genomics reconstruction; positions are relative to the first gene's start codon

Regulated operons:
- adaA-adaB-exoA. Site: TTTGTTAT-(0)-CTTGCTCC at -80 (score 7.5). Genes: adaA (RBAM_037970): Methylphosphotriester-DNA alkyltransferase / Transcriptional regulator of adaptative response to DNA alkylation, AraC/XylS family; adaB (RBAM_037960): Methylated-DNA--protein-cysteine methyltransferase (EC 2.1.1.63); exoA (RBAM_037950): Exodeoxyribonuclease III (EC 3.1.11.2).

Biological process: DNA alkylation response
Regulator family: AraC
Regulator locus tag: RBAM_037970
Regulog: AdaA - Bacillales
